RHEA:34743: 15-methylhexadecasphinganine 1-phosphate = 13-methyltetradecanal + phosphoethanolamine

Left side:
- 15-methylhexadecasphinganine 1-phosphate [15-methylhexadecasphinganine 1-phosphate(1−)]: CHEBI:71030; formula C17H37NO5P, charge -1; SMILES CC(C)CCCCCCCCCCC[C@@H](O)[C@@H]([NH3+])COP(=O)([O-])[O-]
Right side:
- 13-methyltetradecanal: CHEBI:71034; formula C15H30O, charge 0; SMILES CC(C)CCCCCCCCCCCC=O
- phosphoethanolamine [O-phosphonatoethanaminium(1−)]: CHEBI:58190; formula C2H7NO4P, charge -1; SMILES [NH3+]CCOP(=O)([O-])[O-]
Reaction SMILES (left to right): CC(C)CCCCCCCCCCC[C@@H](O)[C@@H]([NH3+])COP(=O)([O-])[O-]>>[H]C(=O)CCCCCCCCCCCC(C)C.[NH3+]CCOP(=O)([O-])[O-]
Status: approved, chemically balanced.
Specific form of: a sphingoid 1-phosphate = a fatty aldehyde + phosphoethanolamine (RHEA:39999)

Enzymes curated in Swiss-Prot (1 proteins, 1 organisms):
- Caenorhabditis elegans: spl-1, Sphingosine-1-phosphate lyase (Q9Y194; physiological direction left-to-right; curator inference; PMID:12682045)

Literature: PMID:9334171
